Organism: Homo sapiens
Source: CORUM
Cell line: HeLa S3 cells
Purification: far western blotting
Reference: PMID 16387653

Subunits (5):
- BRPF1 (bromodomain and PHD finger containing 1): Peregrin
- ING5 (inhibitor of growth family member 5): Inhibitor of growth protein 5
- KAT6A (lysine acetyltransferase 6A): Histone acetyltransferase KAT6A
- KAT6B (lysine acetyltransferase 6B): Histone acetyltransferase KAT6B
- MEAF6 (MYST/Esa1 associated factor 6): Chromatin modification-related protein MEAF6

Complex: ING5 (BRPF1, MOZ, MORF) complex
ING5 HAT complexes interact with the MCM helicase and are essential for DNA replication to occur during S phase.ING subunits are probably crucial for acetylation of chromatin substrates. ING5 fractionates with two distinct complexes containing HBO1 or nucleosomal H3-specific MOZ/MORF HATs. Both MOZ/MORF-ING5 and HBO1-ING5 HAT complexes are important for DNA replication.
Synonyms: ING5 (BRPF1, KAT6A, KAT6B) complex
Functions: mitotic cell cycle; apoptotic process; regulation of cell cycle
